One subsystem of iECB_1328, a genome-scale metabolic model of Escherichia coli B str. REL606: 27 reactions and 34 genes.

- Trans-Aconitate <=> Cis-Aconitate in the cytosol. Aconitate isomerase (spontaneous) (EC 5.3.3.7), spontaneous (no gene).
- Trans-Aconitate + S-Adenosyl-L-methionine => E-3-carboxy-2-pentenedioate 6-methyl ester + S-Adenosyl-L-homocysteine in the cytosol. Trans-aconitate methyltransferase (EC 2.1.1.144), encoded by tam.
- Applipoprotein + Phosphatidylethanolamine (dihexadecanoyl, n-C16:0) => 2-Acyl-sn-glycero-3-phosphoethanolamine (n-C16:0) + Lipoprotein in the periplasm. Apolipoprotein N-acyltransferase (phosphatidylethanolamine, periplasm), encoded by lnt and lpp.
- Applipoprotein + Phosphatidylglycerol (dihexadecanoyl, n-C16:0) => 2-Acyl-sn-glycero-3-phosphoglycerol (n-C16:0) + Lipoprotein in the periplasm. Apolipoprotein N-acyltransferase (phosphatidylglycerol, periplasm), encoded by lnt and lpp.
- ATP + CO2 + Ammonium <=> ADP + Carbamoyl phosphate + 2 H+ in the cytosol. Carbamate kinase (EC 2.7.2.2), encoded by arcC or yahI or yqeA.
- 2 Hydrogen peroxide => 2 H2O + O2 in the cytosol. Catalase (EC 1.11.1.21, 1.11.1.6), encoded by katE or katG. Closed in the default model.
- Choline + NAD+ => Betaine aldehyde + H+ + NADH in the cytosol. Choline dehydrogenase (EC 1.1.1.1), encoded by betA.
- Betaine aldehyde + H2O + NAD+ => Glycine betaine + 2 H+ + NADH in the cytosol. Betaine-aldehyde dehydrogenase (EC 1.2.1.8), encoded by betB.
- Betaine aldehyde + H2O + NADP+ => Glycine betaine + 2 H+ + NADPH in the cytosol. Betaine-aldehyde dehydrogenase (EC 1.2.1.8), encoded by betB.
- Hydrogen cyanide + Thiosulfate => H+ + Sulfite + Thiocyanate in the cytosol. Cyanide sulfurtransferase (EC 2.8.1.1), encoded by glpE.
- Periplasmic protein disulfide isomerase I (reduced) [periplasm] + Ubiquinone-8 [cytosol] => Periplasmic protein disulfide isomerase I (oxidized) [periplasm] + Ubiquinol-8 [cytosol]. DsbA protein reoxidation reaction (aerobic), encoded by dsbA and dsbB.
- Periplasmic protein disulfide isomerase I (reduced) [periplasm] + Menaquinone 8 [cytosol] => Periplasmic protein disulfide isomerase I (oxidized) [periplasm] + Menaquinol 8 [cytosol]. DsbA protein reoxidation reaction (anaerobic), encoded by dsbA and dsbB.
- Protein disulfide isomerase II (oxidized) + 2 Reduced glutathione => Protein disulfide isomerase II (reduced) + Oxidized glutathione in the periplasm. DsbC:glutathione thiotransferase, encoded by dsbC.
- Fused thiol:disulfide interchange protein (oxidized) + Reduced thioredoxin => Fused thiol:disulfide interchange protein (reduced) + Oxidized thioredoxin in the cytosol. DsbD reductase, encoded by (dsbD and trxC) or (dsbD and trxA).
- Periplasmic disulfide isomerase/thiol-disulphide oxidase (oxidized) + 2 Reduced glutathione => Periplasmic disulfide isomerase/thiol-disulphide oxidase (reduced) + Oxidized glutathione in the periplasm. DsbG:glutathione thiotransferase, encoded by dsbG.
- 2 Flavodoxin semi oxidized + NADPH => 2 Flavodoxin reduced + H+ + NADP+ in the cytosol. Flavodoxin reductase (NADPH), encoded by (fldA and fpr) or (fldB and fpr).
- Glutaredoxin (oxidized) + 2 Reduced glutathione => Glutaredoxin (reduced) + Oxidized glutathione in the cytosol. Glutaredoxin reductase (EC 1.8.4.2), encoded by grxB or grxC or ydhD or grxA.
- 2 Reduced glutathione + Hydrogen peroxide => Oxidized glutathione + 2 H2O in the cytosol. Glutathione peridoxase (EC 1.11.1.9), encoded by btuE.
- CO2 + H2O <=> H+ + Bicarbonate in the cytosol. HCO3 equilibration reaction (EC 4.2.1.1), encoded by yadF or cynT.
- Oxalureate + Phosphate => Carbamoyl phosphate + Oxamate in the cytosol. Oxamate transcarbamoylase (EC 2.1.3.5), no gene assigned.
- H2O + Phosphonate => Hydrogen + Phosphate in the periplasm. Phosphonate hydrogenase (periplasm), encoded by phoA.
- 2 H+ + 2 Superoxide anion => Hydrogen peroxide + O2 in the cytosol. Superoxide dismutase (EC 1.15.1.1), encoded by sodA or sodB. Closed in the default model.
- 2 H+ + 2 Superoxide anion => Hydrogen peroxide + O2 in the periplasm. Superoxide dismutase (EC 1.15.1.1), encoded by sodC. Closed in the default model.
- ATP + H2O + Selenide => AMP + Phosphate + Selenophosphate in the cytosol. Selenophosphate synthase (EC 2.7.9.3), encoded by selD.
- Hydrogen peroxide + Reduced thioredoxin => 2 H2O + Oxidized thioredoxin in the cytosol. Hydrogen peroxide reductase (thioredoxin) (EC 1.11.1.15, 1.11.1.16), encoded by (bcp and trxA) or (bcp and trxC) or btuE.
- 2 H2O + O2 + Urate => Allantoin + CO2 + Hydrogen peroxide in the cytosol. Uricase (EC 1.7.3.3), no gene assigned.
- Flavodoxin (oxidized) - obsolete + H+ + NADPH => Flavodoxin (reduced) - obsolete + NADP+ in the cytosol. Flavodoxin reductase (NADPH) (EC 1.19.1.1), encoded by (fldA and fpr) or (fldB and fpr).

Subsystem: Unassigned